Pathway: L-methionine biosynthesis via salvage pathway
Organism: Metarhizium robertsii (strain ARSEF 23 / ATCC MYA-3075) (Metarhizium anisopliae (strain ARSEF 23))

Class: Amino-acid biosynthesis

Sub-pathway: L-methionine from S-methyl-5-thio-alpha-D-ribose 1-phosphate
Step 5 of 6: Acireductone dioxygenase, gene ADI1, UniProt E9EUE8, EC 1.13.11.54, 1.13.11.53
  1,2-dihydroxy-5-(methylsulfanyl)pent-1-en-3-one + O2 = 4-methylsulfanyl-2-oxobutanoate + formate + 2 H(+) [RHEA:24504]
  1,2-dihydroxy-5-(methylsulfanyl)pent-1-en-3-one + O2 = 3-(methylsulfanyl)propanoate + CO + formate + 2 H(+) [RHEA:14161]
  Cofactors: Fe(2+), Ni(2+)
  Location: Cytoplasm. Nucleus
  Evidence for the pathway: by sequence model
